Pathway figure: Signaling due to A
Paper: Function of Akkermansia muciniphila in Obesity: Interactions With Lipid Metabolism, Immune Response and Gut Systems. Yu Xu, et al. Front Microbiol. 2020;11:219. PMC7046546, FIGURE 3
Candidate Homo sapiens genes, from OCR of the figure and alias matching: IFNG, MIP, ICAM1, APELA

Caption: Mechanisms of signaling due to A. muciniphila action in obesity. A. muciniphila can decrease the serum level of inflammatory cytokines such as IL-2, IFN-γ, IL-12p40, and MCP-1. Meanwhile, A. muciniphila decreases the lipid overload process associated with the LDL receptor pathway by decreasing apoB48 and apoB100 on LDLs. Moreover, short-chain fatty acid production stimulated by A. muciniphila is involved in signaling to the host by inhibiting histone deacetylase (HDAC) or by activating G-protein-coupled receptors, which triggers other metabolic pathways, together resulting in immune stimulation including macrophage transmigration and Treg proliferation changes. A. muciniphila regulates the intestinal permeability and gut barrier by tight-junction proteins such as Claudin 3 (Cldn3), Occludi(Ocln), and Cannabinoid Receptor 1 (Cnr1) and reverses the high enzyme expression of flavin-containing monooxygenase 3 (FMO3), which modulates TMA conversion into TMAO in the liver.
